Organism: Trichlorobacter lovleyi (strain ATCC BAA-1151 / DSM 17278 / SZ) (Geobacter lovleyi)

Member: Acyl carrier protein, gene acpP (Glov_1935), UniProt B3E2J4
  Location: Cytoplasm
  Function: Carrier of the growing fatty acid chain in fatty acid biosynthesis.
  Evidence for the pathway: by sequence model

Pathway: fatty acid biosynthesis (lipid metabolism) in Trichlorobacter lovleyi (strain ATCC BAA-1151 / DSM 17278 / SZ) (Geobacter lovleyi).
